Organism: Homo sapiens
Source: DisGeNet, disease

Members (13):
1. ABCC8, APPL1, BLK, CEL, GCK, HNF1A, HNF4A, INS, KCNJ11, KLF11, NEUROD1, PAX4, PDX1

Category: Maturity onset diabetes mellitus in young